Reaction: 3 S-adenosyl-L-homocysteine + Diacylglyceryl-N,N,N-trimethylhomoserine (18:1(11Z)/18:1(9Z)) = 3 S-adenosyl-L-methionine + Diacylglycerolhomoserine (18:1(11Z)/18:1(9Z))
Not balanced or not checked.
Compounds:
- S-adenosyl-L-homocysteine (MNXM1102167; chebi:57856), C14H20N6O5S, charge 0, SMILES NC1=NC=NC2=C1N=CN2[C@@H]1O[C@H](CSCC[C@H]([NH3+])C(=O)[O-])[C@@H](O)[C@H]1O
- Diacylglyceryl-N,N,N-trimethylhomoserine (18:1(11Z)/18:1(9Z)) (MNXM146548; biggM:dgts18111Z1819Z)
- S-adenosyl-L-methionine (MNXM1363767; chebi:59789), C15H23N6O5S, charge 1, SMILES C[S+](CC[C@H]([NH3+])C(=O)[O-])C[C@H]1O[C@@H](N2C=NC3=C2N=CN=C3N)[C@H](O)[C@@H]1O
- Diacylglycerolhomoserine (18:1(11Z)/18:1(9Z)) (MNXM148220; biggM:dghs18111Z1819Z)

The same reaction in each source database:
- BiGG: 3 S-Adenosyl-L-homocysteine + 3 H+ + Diacylglyceryl-N,N,N-trimethylhomoserine (18:1(11Z)/18:1(9Z)) = 3 S-Adenosyl-L-methionine + Diacylglycerolhomoserine (18:1(11Z)/18:1(9Z))
- ModelSEED: 3 S-Adenosyl-L-methionine + diacylglycerolhomoserine (18:1(11Z)/18:1(9Z)) = 3 S-Adenosyl-homocysteine + 3 H+ + diacylglyceryl-N,N,N-trimethylhomoserine (18:1(11Z)/18:1(9Z))

Names: Betaine lipid synthase (trimethylase) (18:1(11Z)/18:1(9Z)); betaine lipid synthase (trimethylase) (18:1(11Z)/18:1(9Z)); R_TM18111Z1819Z

Source identifiers: BiGG TM18111Z1819Z, ModelSEED rxn35138
MetaNetX MNXR188910
